Pathway: polypeptide chain elongation
Organism: Ruminiclostridium cellulolyticum (strain ATCC 35319 / DSM 5812 / JCM 6584 / H10) (Clostridium cellulolyticum)

Class: Protein biosynthesis

Member: Elongation factor P, gene efp (Ccel_1922), UniProt B8I3C7
  Location: Cytoplasm
  Function: Involved in peptide bond synthesis. Stimulates efficient translation and peptide-bond synthesis on native or reconstituted 70S ribosomes in vitro. Probably functions indirectly by altering the affinity of the ribosome for aminoacyl-tRNA, thus increasing their reactivity as acceptors for peptidyl transferase.
  Evidence for the pathway: by sequence model
